Chorismate biosynthesis in Burkholderia ambifaria (strain ATCC BAA-244 / DSM 16087 / CCUG 44356 / LMG 19182 / AMMD) (Burkholderia cepacia (strain AMMD))

Class: Metabolic intermediate biosynthesis

Sub-pathway: chorismate from D-erythrose 4-phosphate and phosphoenolpyruvate
Step 2 of 7: 3-dehydroquinate synthase, gene aroB (Bamb_0312), UniProt Q0BJ01, EC 4.2.3.4
  7-phospho-2-dehydro-3-deoxy-D-arabino-heptonate = 3-dehydroquinate + phosphate [RHEA:21968]
  Cofactors: Co(2+), Zn(2+), NAD(+)
  Location: Cytoplasm
  Function: Catalyzes the conversion of 3-deoxy-D-arabino-heptulosonate 7-phosphate (DAHP) to dehydroquinate (DHQ).
  Evidence for the pathway: by sequence model
Step 6 of 7: 3-phosphoshikimate 1-carboxyvinyltransferase, gene aroA (Bamb_0921), UniProt Q0BH93, EC 2.5.1.19
  3-phosphoshikimate + phosphoenolpyruvate => 5-O-(1-carboxyvinyl)-3-phosphoshikimate + phosphate [RHEA:21256]
  Location: Cytoplasm
  Function: Catalyzes the transfer of the enolpyruvyl moiety of phosphoenolpyruvate (PEP) to the 5-hydroxyl of shikimate-3-phosphate (S3P) to produce enolpyruvyl shikimate-3-phosphate and inorganic phosphate.
  Evidence for the pathway: by sequence model
Step 7 of 7: Chorismate synthase, gene aroC (Bamb_1341), UniProt Q0BG24, EC 4.2.3.5
  5-O-(1-carboxyvinyl)-3-phosphoshikimate = chorismate + phosphate [RHEA:21020]
  Cofactors: FMNH2
  Evidence for the pathway: by sequence model
